Organism: Homo sapiens

## Subunits
Cleavage and polyadenylation specificity factor subunit 1 (CPSF1, UniProt Q10570). Component of the cleavage and polyadenylation specificity factor (CPSF) complex that plays a key role in pre-mRNA 3'-end formation, recognizing the AAUAAA signal sequence and interacting with poly(A) polymerase and other factors to bring about cleavage and poly(A) addition. This subunit is involved in the RNA recognition step of the polyadenylation reaction.
Cleavage and polyadenylation specificity factor subunit 2 (CPSF2, UniProt Q9P2I0). Component of the cleavage and polyadenylation specificity factor (CPSF) complex that play a key role in pre-mRNA 3'-end formation, recognizing the AAUAAA signal sequence and interacting with poly(A) polymerase and other factors to bring about cleavage and poly(A) addition. Involved in the histone 3' end pre-mRNA processing.
Cleavage and polyadenylation specificity factor subunit 3 (CPSF3, UniProt Q9UKF6), EC 3.1.27.-. Component of the cleavage and polyadenylation specificity factor (CPSF) complex that play a key role in pre-mRNA 3'-end formation, recognizing the AAUAAA signal sequence and interacting with poly(A) polymerase and other factors to bring about cleavage and poly(A) addition. Has endonuclease activity, and functions as mRNA 3'-end-processing endonuclease. Also involved in the histone 3'-end pre-mRNA processing. U7 snRNP-dependent protein that induces both the 3'-endoribonucleolytic cleavage of histone pre-mRNAs and acts as a 5' to 3' exonuclease for degrading the subsequent downstream cleavage product (DCP) of mature histone mRNAs. Cleavage occurs after the 5'-ACCCA-3' sequence in the histone pre-mRNA leaving a 3'hydroxyl group on the upstream fragment containing the stem loop (SL) and 5' phosphate on the downstream cleavage product (DCP) starting with CU nucleotides. The U7-dependent 5' to 3' exonuclease activity is processive and degrades the DCP RNA substrate even after complete removal of the U7-binding site. Binds to the downstream cleavage product (DCP) of histone pre-mRNAs and the cleaved DCP RNA substrate in a U7 snRNP dependent manner.
Cleavage stimulation factor subunit 1 (CSTF1, UniProt Q05048). One of the multiple factors required for polyadenylation and 3'-end cleavage of mammalian pre-mRNAs. May be responsible for the interaction of CSTF with other factors to form a stable complex on the pre-mRNA.
Cleavage stimulation factor subunit 2 (CSTF2, UniProt P33240). One of the multiple factors required for polyadenylation and 3'-end cleavage of mammalian pre-mRNAs. This subunit is directly involved in the binding to pre-mRNAs (By similarity).
Cleavage stimulation factor subunit 3 (CSTF3, UniProt Q12996). One of the multiple factors required for polyadenylation and 3'-end cleavage of mammalian pre-mRNAs.
Symplekin (SYMPK, UniProt Q92797). Scaffold protein that functions as a component of a multimolecular complex involved in histone mRNA 3'-end processing. Specific component of the tight junction (TJ) plaque, but might not be an exclusively junctional component. May have a house-keeping rule. Is involved in pre-mRNA polyadenylation. Enhances SSU72 phosphatase activity.

Enzyme or complex: Polyadenylation complex (CSTF1, CSTF2, CSTF3, SYMPK CPSF1, CPSF2, CPSF3)